Reaction: PMF (MNXM01) [side 1] + Aspartyl-Asparaginyl-Glutamate (MNXM744647) [side 1] = PMF (MNXM01) [side 2] + Aspartyl-Asparaginyl-Glutamate (MNXM744647) [side 2]
Mass and charge balanced. Transport between compartments.
Compounds:
- PMF (MNXM01; mnx:PMF), H, charge 1, SMILES [H+]
- Aspartyl-Asparaginyl-Glutamate (MNXM744647; biggM:aspasnglu), C13H18N4O9, charge -2, SMILES NC(=O)C[C@H](NC(=O)[C@H](N)CC(=O)[O-])C(=O)N[C@H](CCC(=O)[O-])C(=O)O

The same reaction in each source database:
- BiGG: H+ [cytosol] + Aspartyl-Asparaginyl-Glutamate [cytosol] = H+ [extracellular] + Aspartyl-Asparaginyl-Glutamate [extracellular]
- VMH: h [extracellular] + Aspartyl-Asparaginyl-Glutamate [extracellular] => h [cytosol] + Aspartyl-Asparaginyl-Glutamate [cytosol]

Names: Transport of AspAsnGlu, Extracellular

Source identifiers: BiGG ASPASNGLUt, VMH ASPASNGLUt
MetaNetX MNXR154788
